Organism: Homo sapiens
Location: Nucleus; Cytoplasm; Basolateral cell membrane; Cell projection; cilium
General function: Involved in calcium ion binding
Specific function: Calcium/phospholipid-binding protein which promotes membrane fusion and is involved in exocytosis. This protein regulates phospholipase A2 activity. It seems to bind from two to four calcium ions with high affinity
Domains: Annexin (PF00191)

Associated metabolites:
Calcium; Amcinonide (PMID 17139284, 17016423, 7981624); Cortisol (PMID 17139284, 17016423, 11142771, 1712816, 8060156); Dexamethasone (PMID 16883066, 17076770, 17158208, 17644190)

Gene Ontology:
Function: ion binding; cation binding; metal ion binding; binding; calcium ion binding; lipid binding; phospholipid binding; enzyme regulator activity; enzyme inhibitor activity; lipase inhibitor activity; phospholipase inhibitor activity; calcium-dependent phospholipid binding

References:
PMID 15489334, PMID 15592455, PMID 19608861, PMID 17081983, PMID 18083107, PMID 19534553, PMID 15485879, PMID 2936963, PMID 1832554, PMID 8425544, PMID 2457390, PMID 3303336, PMID 2532504, PMID 8453382, PMID 9915835

Protein: Annexin A1 (gene ANXA1, UniProt P04083, HMDBP07452, locus 9q12-q21.2|9q21.13); also called Annexin I, Annexin-1, Calpactin II, Calpactin-2, Chromobindin-9, Lipocortin I, Phospholipase A2 inhibitory protein, p35